MNXR151806: 5-hydroxy-L-tryptophan:2-oxoglutarate aminotransferase

Reaction: 3-(5-hydroxyindol-3-yl)pyruvic acid (MNXM10318) + L-glutamate (MNXM741173) = 2-oxoglutarate (MNXM1368744) + H(+) (MNXM1) + 5-hydroxy-L-tryptophan (MNXM730546)
Mass and charge balanced.
Compounds:
- 3-(5-hydroxyindol-3-yl)pyruvic acid (MNXM10318; chebi:27597), C11H9NO4, charge 0, SMILES O=C(O)C(=O)CC1=CNC2=C1C=C(O)C=C2
- L-glutamate (MNXM741173; chebi:29985), C5H8NO4, charge -1, SMILES [NH3+][C@@H](CCC(=O)[O-])C(=O)[O-]
- 2-oxoglutarate (MNXM1368744; chebi:16810), C5H4O5, charge -2, SMILES O=C([O-])CCC(=O)C(=O)[O-]
- H(+) (MNXM1; mnx:PROTON), H, charge 1, SMILES [H+]
- 5-hydroxy-L-tryptophan (MNXM730546; chebi:58266), C11H12N2O3, charge 0, SMILES [NH3+][C@@H](CC1=CNC2=C1C=C(O)C=C2)C(=O)[O-]
EC numbers: 2.6.1.27 (tryptophan transaminase)

The same reaction in each source database:
- KEGG R02700 (5-hydroxy-L-tryptophan:2-oxoglutarate aminotransferase): 5-Hydroxy-L-tryptophan + 2-Oxoglutarate <=> 5-Hydroxyindolepyruvate + L-Glutamate
- ModelSEED rxn01947 (5-Hydroxy-L-tryptophan:2-oxoglutarate aminotransferase; R02700): 2-Oxoglutarate + 5-Hydroxy-L-tryptophan = L-Glutamate + 5-Hydroxyindolepyruvate
